MNXR186121: reaction in the MetaNetX namespace

Reaction: N-hydroxypentahomomethionine (MNXM4732) + Flavin (MNXM729101) + H2O (WATER) = Reduced flavin (MNXM728242) + L-pentahomomethionine (MNXM730735) + O2 (MNXM735438)
Not balanced or not checked.

The same reaction in each source database:
- ModelSEED rxn45121: O2 + Pentahomomethionine + Reduced flavin = H2O + 2 H+ + Flavin + N-hydroxypentahomomethionine
